Ortholog: cobalamin biosynthesis protein CobC
KEGG ortholog K02225
Symbol: cobC1, cobC

Reactions catalysed:
- Adenosyl cobyrinate hexaamide + D-1-Aminopropan-2-ol O-phosphate + ATP <=> Adenosyl cobinamide phosphate + ADP + Orthophosphate (R06529)
- ATP + Adenosyl cobyrinate hexaamide + (R)-1-Aminopropan-2-ol <=> ADP + Orthophosphate + Adenosyl cobinamide (R07302)

Pathways:
- Porphyrin metabolism (map00860)
- Metabolic pathways (map01100)
- Biosynthesis of cofactors (map01240)

Modules:
- Cobalamin biosynthesis, cobyrinate a,c-diamide => cobalamin (M00122)

Genes in model organisms:
- Pseudomonas aeruginosa PAO1: cobC
